Equation: a secondary alcohol + NAD(+) = a ketone + NADH + H(+)
Left side:
- a secondary alcohol [secondary alcohol]: CHEBI:35681; formula CH2OR2, charge 0; SMILES *C(*)O
- NAD(+) [NAD(1−)]: CHEBI:57540; formula C21H26N7O14P2, charge -1; SMILES NC(=O)c1ccc[n+]([C@@H]2O[C@H](COP(=O)([O-])OP(=O)([O-])OC[C@H]3O[C@@H](n4cnc5c(N)ncnc54)[C@H](O)[C@@H]3O)[C@@H](O)[C@H]2O)c1
Right side:
- a ketone [ketone]: CHEBI:17087; formula COR2, charge 0; SMILES [1*]C([2*])=O
- NADH [NADH(2−)]: CHEBI:57945; formula C21H27N7O14P2, charge -2; SMILES NC(=O)C1=CN([C@@H]2O[C@H](COP(=O)([O-])OP(=O)([O-])OC[C@H]3O[C@@H](n4cnc5c(N)ncnc54)[C@H](O)[C@@H]3O)[C@@H](O)[C@H]2O)C=CC1
- H(+) [hydron]: CHEBI:15378; formula H, charge 1; SMILES [H+]
Reaction SMILES (left to right): *C(*)O.NC(=O)C1=CC=C[N+]([C@@H]2O[C@H](COP(=O)([O-])OP(=O)([O-])OC[C@H]3O[C@@H](N4C=NC5=C4N=CN=C5N)[C@H](O)[C@@H]3O)[C@@H](O)[C@H]2O)=C1>>[1*]C([2*])=O.NC(=O)C1=CN([C@@H]2O[C@H](COP(=O)([O-])OP(=O)([O-])OC[C@H]3O[C@@H](N4C=NC5=C4N=CN=C5N)[C@H](O)[C@@H]3O)[C@@H](O)[C@H]2O)C=CC1.[H+]
Status: approved, chemically balanced.
General form of 70 reaction(s):
- cyclohexanol + NAD(+) = cyclohexanone + NADH + H(+) (RHEA:10044)
- L-iditol + NAD(+) = keto-L-sorbose + NADH + H(+) (RHEA:10160)
- 3alpha-hydroxy-5beta-androstan-17-one + NAD(+) = 5beta-androstane-3,17-dione + NADH + H(+) (RHEA:10356)
- sn-glycerol 3-phosphate + NAD(+) = dihydroxyacetone phosphate + NADH + H(+) (RHEA:11092)
- 7alpha-hydroxycholesterol + NAD(+) = 7alpha-hydroxycholest-4-en-3-one + NADH + H(+) (RHEA:11896)
- (S,S)-butane-2,3-diol + NAD(+) = (S)-acetoin + NADH + H(+) (RHEA:12184)
- 9H-fluoren-9-ol + NAD(+) = 9H-fluoren-9-one + NADH + H(+) (RHEA:12216)
- D-iditol + NAD(+) = keto-D-sorbose + NADH + H(+) (RHEA:12725)
- glycerol + NAD(+) = dihydroxyacetone + NADH + H(+) (RHEA:13769)
- (17R,20S)-17,20-dihydroxypregn-4-en-3-one + NAD(+) = 17alpha-hydroxyprogesterone + NADH + H(+) (RHEA:15853)
- (S)-indan-1-ol + NAD(+) = indan-1-one + NADH + H(+) (RHEA:16317)
- (R)-lactate + NAD(+) = pyruvate + NADH + H(+) (RHEA:16369)
- L-arabinitol + NAD(+) = L-xylulose + NADH + H(+) (RHEA:16381)
- 6-phospho-D-gluconate + NAD(+) = 6-phospho-2-dehydro-D-gluconate + NADH + H(+) (RHEA:16821)
- myo-inositol + NAD(+) = scyllo-inosose + NADH + H(+) (RHEA:16949)
- shikimate + NAD(+) = 3-dehydroshikimate + NADH + H(+) (RHEA:17741)
- D-arabinitol + NAD(+) = D-xylulose + NADH + H(+) (RHEA:17921)
- trans-cyclohexane-1,2-diol + NAD(+) = 2-hydroxycyclohexan-1-one + NADH + H(+) (RHEA:18141)
- androsterone + NAD(+) = 5alpha-androstan-3,17-dione + NADH + H(+) (RHEA:20381)
- xylitol + NAD(+) = D-xylulose + NADH + H(+) (RHEA:20433)
- (R)-3-hydroxybutanoate + NAD(+) = acetoacetate + NADH + H(+) (RHEA:20521)
- galactitol + NAD(+) = keto-D-tagatose + NADH + H(+) (RHEA:20685)
- L-arabinitol + NAD(+) = L-ribulose + NADH + H(+) (RHEA:21356)
- propane-1,2-diol 1-phosphate + NAD(+) = hydroxyacetone phosphate + NADH + H(+) (RHEA:21584)
- L-quinate + NAD(+) = 3-dehydroquinate + NADH + H(+) (RHEA:22364)
- (R)-acetoin + NAD(+) = diacetyl + NADH + H(+) (RHEA:22900)
- (R,R)-butane-2,3-diol + NAD(+) = (R)-acetoin + NADH + H(+) (RHEA:24340)
- sulcatol + NAD(+) = sulcatone + NADH + H(+) (RHEA:24484)
- (S)-acetoin + NAD(+) = diacetyl + NADH + H(+) (RHEA:27286)
- (S)-1-phenylethanol + NAD(+) = acetophenone + NADH + H(+) (RHEA:28198)
- 10-hydroxy-alpha-humulene + NAD(+) = zerumbone + NADH + H(+) (RHEA:32327)
- (+)-thujan-3-ol + NAD(+) = (+)-thujan-3-one + NADH + H(+) (RHEA:32343)
- keto-D-fructose + NADH + H(+) = D-sorbitol + NAD(+) (RHEA:33031)
- a (2S)-2-hydroxycarboxylate + NAD(+) = a 2-oxocarboxylate + NADH + H(+) (RHEA:34555)
- a 3alpha-hydroxysteroid + NAD(+) = a 3-oxosteroid + NADH + H(+) (RHEA:34779)
- lathosterol + NAD(+) = 5alpha-cholest-7-en-3-one + NADH + H(+) (RHEA:35463)
- D-glucose 6-phosphate + NAD(+) = 6-phospho-D-glucono-1,5-lactone + NADH + H(+) (RHEA:38215)
- propan-2-ol + NAD(+) = acetone + NADH + H(+) (RHEA:41984)
- (4R)-ipsdienol + NAD(+) = ipsdienone + NADH + H(+) (RHEA:45120)
- 3,4-dihydroxy-2-methyl-4-[(2E,6E)-farnesyl]-3,4-dihydroquinoline 1-oxide + NAD(+) = 4-hydroxy-2-methyl-3-oxo-4-[(2E,6E)-farnesyl]-3,4-dihydroquinoline 1-oxide + NADH + H(+) (RHEA:48728)
- D-threitol + NAD(+) = D-erythrulose + NADH + H(+) (RHEA:48748)
- erythritol + NAD(+) = D-erythrulose + NADH + H(+) (RHEA:48756)
- L-threitol + NAD(+) = L-erythrulose + NADH + H(+) (RHEA:48760)
- 2-deoxy-D-glucose 6-phosphate + NAD(+) = 2-deoxy-6-phospho-D-glucono-1,5-lactone + NADH + H(+) (RHEA:62064)
- levoglucosan + NAD(+) = 3-dehydrolevoglucosan + NADH + H(+) (RHEA:62392)
- (S)-phenylacetylcarbinol + NAD(+) = 1-phenyl-1,2-propanedione + NADH + H(+) (RHEA:64060)
- (R)-phenylacetylcarbinol + NAD(+) = 1-phenyl-1,2-propanedione + NADH + H(+) (RHEA:64068)
- butan-2-ol + NAD(+) = butan-2-one + NADH + H(+) (RHEA:64560)
- 1-phenylethanol + NAD(+) = acetophenone + NADH + H(+) (RHEA:64700)
- diphenylmethanol + NAD(+) = benzophenone + NADH + H(+) (RHEA:64704)
- xylitol + NAD(+) = L-xylulose + NADH + H(+) (RHEA:68100)
- L-glucitol + NAD(+) = keto-L-fructose + NADH + H(+) (RHEA:68108)
- (2S)-[(R)-hydroxy(phenyl)methyl]succinyl-CoA + NAD(+) = (S)-2-benzoylsuccinyl-CoA + NADH + H(+) (RHEA:70231)
- (R,S)-butane-2,3-diol + NAD(+) = (S)-acetoin + NADH + H(+) (RHEA:75419)
- (R,S)-butane-2,3-diol + NAD(+) = (R)-acetoin + NADH + H(+) (RHEA:75423)
- myo-inositol + NAD(+) = myo-inosose-5 + NADH + H(+) (RHEA:79419)
- a 17beta-hydroxy steroid + NAD(+) = a 17-oxo steroid + NADH + H(+) (RHEA:81599)
- a 3beta-hydroxysteroid + NAD(+) = a 3-oxosteroid + NADH + H(+) (RHEA:81603)
- 20beta-dihydrocortisol + NAD(+) = cortisol + NADH + H(+) (RHEA:86103)
- 5beta-pregnan-3alpha,11beta,17alpha,20beta,21-pentol + NAD(+) = tetrahydrocortisol + NADH + H(+) (RHEA:86111)
- 20beta-dihydro-11-deoxycortisol + NAD(+) = 11-deoxycortisol + NADH + H(+) (RHEA:86115)
- 20beta-dihydrocorticosterone + NAD(+) = corticosterone + NADH + H(+) (RHEA:86119)
- octan-2-ol + NAD(+) = 2-octanone + NADH + H(+) (RHEA:88131)
- (2R)-pentan-2-ol + NAD(+) = pentan-2-one + NADH + H(+) (RHEA:88135)
- (2S)-pentan-2-ol + NAD(+) = pentan-2-one + NADH + H(+) (RHEA:88139)
- (2R)-3-methylbutan-2-ol + NAD(+) = 3-methylbutan-2-one + NADH + H(+) (RHEA:88143)
- (2S)-3-methylbutan-2-ol + NAD(+) = 3-methylbutan-2-one + NADH + H(+) (RHEA:88147)
- (2R)-butan-2-ol + NAD(+) = butan-2-one + NADH + H(+) (RHEA:88151)
- (2S)-butan-2-ol + NAD(+) = butan-2-one + NADH + H(+) (RHEA:88155)
- pentan-3-ol + NAD(+) = pentan-3-one + NADH + H(+) (RHEA:88191)

Enzymes curated in Swiss-Prot (245 proteins, 167 organisms):
- Arabidopsis thaliana (Mouse-ear cress): At1g32780 (A1L4Y2; by similarity); ADH1 (P06525; physiological direction left-to-right and right-to-left; experimental; PMID:23707506, PMID:3377754, PMID:20508152); At4g22110 (Q0V7W6; by similarity); At5g24760 (Q8LEB2; by similarity); At1g64710 (Q8VZ49; by similarity); ADH2 (Q96533; experimental; PMID:12913179, PMID:8944774); At5g42250 (Q9FH04; by similarity); At1g22430 (Q9SK86; by similarity); At1g22440 (Q9SK87; by similarity)
- Aspergillus nidulans (strain FGSC A4 / ATCC 38163 / CBS 112.46 / NRRL 194 / M139) (Emericella nidulans): alcC (P07754); alcA (P08843; by similarity); alcB (P54202; experimental; PMID:8821658); asqE (Q5AR48; by sequence model)
- Clostridium acetobutylicum (strain ATCC 824 / DSM 792 / JCM 1419 / IAM 19013 / LMG 5710 / NBRC 13948 / NRRL B-527 / VKM B-1787 / 2291 / W): adhE (P33744; experimental; PMID:8300540)
- Cupriavidus necator (strain ATCC 17699 / DSM 428 / KCTC 22496 / NCIMB 10442 / H16 / Stanier 337) (Ralstonia eutropha): adh (Q0KDL6; experimental; PMID:2144274, PMID:6378632)
- Drosophila melanogaster (Fruit fly): Adh (P00334; by sequence model); Fdh (P46415; experimental; PMID:8197167)
- Entamoeba histolytica (strain ATCC 30459 / HM-1:IMSS / ABRM): ADH2 (Q24803; experimental; PMID:7935603, PMID:7980441)
- Escherichia coli (strain K12): frmA (P25437; experimental; PMID:1731906); yiaY (P37686); adhP (P39451)
- Homo sapiens (Human): ADH1B (P00325; physiological direction left-to-right; experimental; PMID:3676282, PMID:6342669); ADH1C (P00326; physiological direction left-to-right; experimental; PMID:3676282); ADH1A (P07327; physiological direction left-to-right; experimental; PMID:2738060); ADH5 (P11766; experimental; PMID:8460164); ADH6 (P28332; by similarity)
- Macaca mulatta (Rhesus macaque): ADH1A (P28469; physiological direction left-to-right; experimental; PMID:1618764)
- Moraxella sp. (strain TAE123): adh (Q8GIX7; physiological direction left-to-right; experimental; PMID:9660191)
- Petunia hybrida (Petunia): ADH1 (P25141; experimental; PMID:1678286)
- Pisum sativum (Garden pea) (Lathyrus oleraceus): (P12886; experimental; PMID:3309331); (P80572; experimental; PMID:8643621)
- Saccharomyces cerevisiae (strain ATCC 204508 / S288c) (Baker's yeast): ADH1 (P00330; physiological direction left-to-right; experimental; PMID:6985717, PMID:12702265); ADH2 (P00331; curator inference; PMID:12702265); ADH3 (P07246; curator inference; PMID:12702265); SFA1 (P32771; experimental; PMID:8483449); ADH5 (P38113; by similarity)
- Solanum tuberosum (Potato): ADH1 (P14673; experimental; PMID:2102855); ADH2 (P14674; by similarity); ADH3 (P14675; by similarity)
- Yarrowia lipolytica (strain CLIB 122 / E 150) (Yeast) (Candida lipolytica): ADH2 (F2Z678; experimental)
- Alligator mississippiensis (American alligator): (P80222)
- Anas platyrhynchos (Mallard) (Anas boschas): ADH1 (P30350)
- Apteryx australis (Southern brown kiwi): ADH1 (P49645)
- Aspergillus flavus (strain ATCC 200026 / FGSC A1120 / IAM 13836 / NRRL 3357 / JCM 12722 / SRRC 167): adhB (A0A7U2MMF3; physiological direction left-to-right; by similarity); adh1 (P41747); FDH1 (P9WEE4; by similarity)
- Aspergillus oryzae (strain ATCC 42149 / RIB 40) (Yellow koji mold): FDH1 (P0CL53; by similarity)
- Aspergillus sp. (strain MF297-2): notN (E1ACQ9; by similarity)
- Bactrocera oleae (Olive fruit fly) (Dacus oleae): ADH (Q9NAR7; by sequence model)
- Bos taurus (Bovine): ADH5 (Q3ZC42; by similarity)
- Caenorhabditis elegans: dhs-3 (A5JYX5; by sequence model); sodh-2 (O45687); adh-1 (Q17334); adh-5 (Q17335; by similarity)
- Candida albicans (Yeast): ADH1 (P43067)
- Candida albicans (strain SC5314 / ATCC MYA-2876) (Yeast): ADH2 (O94038)
- Candida maltosa (Yeast): FDH1 (Q06099; by similarity)
- Catharanthus roseus (Madagascar periwinkle) (Vinca rosea): (P85440)
- Cenchrus americanus (Pearl millet) (Pennisetum glaucum): ADH1 (P14219; by similarity)
- Ceratitis capitata (Mediterranean fruit fly) (Tephritis capitata): ADH1 (P48814; by sequence model); ADH2 (P48815; by sequence model)
- Ceratitis cosyra (Mango fruit fly) (Trypeta cosyra): ADH1 (Q70UN9; by sequence model); ADH2 (Q70UP5; by sequence model)
- Ceratitis rosa (Natal fruit fly) (Pterandrus rosa): ADH2 (Q70UP6; by sequence model)
- Cereibacter sphaeroides (strain ATCC 17023 / DSM 158 / JCM 6121 / CCUG 31486 / LMG 2827 / NBRC 12203 / NCIMB 8253 / ATH 2.4.1.) (Rhodobacter sphaeroides): adhI (P72324)
- Cochliobolus heterostrophus (strain C4 / ATCC 48331 / race T) (Southern corn leaf blight fungus) (Bipolaris maydis): RED2 (N4WE43; by sequence model); OXI1 (N4WE73; by sequence model); RED3 (N4WW42; by sequence model)
- Columba livia (Rock dove): ADH1 (P86883; by similarity)
- Coturnix japonica (Japanese quail) (Coturnix coturnix japonica): ADH1 (P19631)
- Cupriavidus necator (Alcaligenes eutrophus) (Ralstonia eutropha): adh (P14940; by similarity)
- Dictyostelium discoideum (Social amoeba): adh5 (Q54TC2; by similarity)
- Drosophila adiastola (Fruit fly) (Idiomyia adiastola): Adh (Q00669; by sequence model)
- Drosophila affinidisjuncta (Fruit fly) (Idiomyia affinidisjuncta): Adh (P21518; by sequence model)
- Drosophila ambigua (Fruit fly): Adh (P25139; by sequence model)
- Drosophila ananassae (Fruit fly): Adh (Q50L96; curator inference)
- Drosophila arizonae (Fruit fly): Adh2 (P27581; by sequence model)
- Drosophila borealis (Fruit fly): Adh (P48584; by sequence model)
- Drosophila buzzatii (Fruit fly): Adh2 (P25720; by sequence model)
- Drosophila differens (Fruit fly): Adh (P22245; by sequence model)
- Drosophila equinoxialis (Fruit fly): Adh (Q9NG42; curator inference)
- Drosophila erecta (Fruit fly): Adh (P28483; by sequence model)
- Drosophila flavomontana (Fruit fly): Adh (P48585; by sequence model)
- Drosophila grimshawi (Hawaiian fruit fly) (Idiomyia grimshawi): Adh (P51551; by sequence model)
- Drosophila guanche (Fruit fly): Adh (Q09009; by sequence model)
- Drosophila hawaiiensis (Fruit fly): Adh (P51549; by sequence model)
- Drosophila heteroneura (Fruit fly): Adh (P21898; by sequence model)
- Drosophila hydei (Fruit fly): Adh1 (P23236; by sequence model); Adh2 (P23237; by sequence model)
- Drosophila immigrans (Fruit fly): Adh (Q07588; by sequence model)
- Drosophila insularis (Fruit fly): Adh (Q9NG40; curator inference)
- Drosophila lacicola (Fruit fly): Adh1 (Q27404; by sequence model)
- Drosophila lebanonensis (Fruit fly) (Scaptodrosophila lebanonensis): Adh (P10807; by sequence model)
- Drosophila madeirensis (Fruit fly): Adh (Q09010; by sequence model)
- Drosophila mauritiana (Fruit fly): Adh (P07162; by sequence model)
- Drosophila mayaguana (Fruit fly): Adh (P25721; by sequence model)
- Drosophila mettleri (Fruit fly): Adh1 (P22246; by sequence model)
- Drosophila mimica (Fruit fly) (Idiomyia mimica): Adh (Q00671; by sequence model)
- Drosophila mojavensis (Fruit fly): Adh2 (P09369; by sequence model); Adh1 (P09370; by sequence model)
- Drosophila montana (Fruit fly): Adh1 (P48586; by sequence model); Adh2 (P48587; by sequence model)
- Drosophila mulleri (Fruit fly): Adh2 (P07160; by sequence model); Adh1 (P07161)
- Drosophila navojoa (Fruit fly): Adh1 (P12854; by sequence model)
- Drosophila nigra (Fruit fly) (Idiomyia nigra): Adh (Q00672; by sequence model)
- Drosophila orena (Fruit fly): Adh (P07159; by sequence model)
- Drosophila paulistorum (Fruit fly): Adh (Q9U8S9; curator inference)
- Drosophila persimilis (Fruit fly): Adh (P37473; by sequence model)
- Drosophila picticornis (Fruit fly) (Idiomyia picticornis): Adh (P23361; by sequence model)
- Drosophila planitibia (Fruit fly): Adh (P23277; by sequence model)
- Drosophila pseudoobscura bogotana (Fruit fly): Adh (P84328; by sequence model)
- Drosophila pseudoobscura pseudoobscura (Fruit fly): Adh (Q6LCE4; by sequence model)
- Drosophila sechellia (Fruit fly): Adh (Q9GN94; by sequence model)
- Drosophila silvestris (Fruit fly): Adh (P23278; by sequence model)
- Drosophila simulans (Fruit fly): Adh (Q24641; by sequence model)
- Drosophila subobscura (Fruit fly): Adh (Q03384; by sequence model)
- Drosophila teissieri (Fruit fly): Adh (P28484; by sequence model)
- Drosophila tsacasi (Fruit fly): Adh (P51550; by sequence model)
- Drosophila virilis (Fruit fly): Adh1 (B4M8Y0; curator inference)
- Drosophila wheeleri (Fruit fly): Adh2 (P24267; by sequence model)
- Drosophila willistoni (Fruit fly): Adh (Q05114; by sequence model)
- Drosophila yakuba (Fruit fly): Adh (P26719; by sequence model)
- Equus caballus (Horse): (P00327); (P00328); ADH5 (P19854; by similarity)
- Escherichia coli (strain ATCC 8739 / DSM 1576 / NBRC 3972 / NCIMB 8545 / WDCM 00012 / Crooks): frmA (B1J085; by similarity)
- Escherichia coli (strain SMS-3-5 / SECEC): frmA (B1LIP1; by similarity)
- Escherichia coli (strain UTI89 / UPEC): frmA (Q1RFI7; by similarity)
- Escherichia coli O139:H28 (strain E24377A / ETEC): frmA (A7ZIA4; by similarity)
- Escherichia coli O157:H7: frmA (Q8X5J4; by similarity)
- Escherichia coli O1:K1 / APEC: frmA (A1A835; by similarity)
- Escherichia coli O6:H1 (strain CFT073 / ATCC 700928 / UPEC): frmA (Q8FKG1; by similarity)
- Escherichia coli O6:K15:H31 (strain 536 / UPEC): frmA (Q0TKS7; by similarity)
- Escherichia coli O9:H4 (strain HS): frmA (A7ZX04; by similarity)
- Euphorbia lathyris (Caper spurge): ADH1 (A0A165U5V5; by sequence model)
- Fragaria ananassa (Strawberry) (Fragaria chiloensis x Fragaria virginiana): ADH (P17648; by similarity)
- Gadus morhua (Atlantic cod): (P81600; by similarity); (P81601; by similarity)
- Gadus morhua subsp. callarias (Baltic cod) (Gadus callarias): (P26325)
- Gallus gallus (Chicken): ADH1 (P23991)
- Geobacillus stearothermophilus (Bacillus stearothermophilus): adhT (P12311); adh (P42327); (P42328)
- Geomys attwateri (Attwater's pocket gopher) (Geomys bursarius attwateri): ADH1 (Q9Z2M2)
- Geomys bursarius (Plains pocket gopher) (Mus bursarius): ADH1 (Q64413)
- Geomys knoxjonesi (Jones' pocket gopher): ADH1 (Q64415)
- Haemophilus influenzae (strain ATCC 51907 / DSM 11121 / KW20 / Rd): frmA (P44557; by similarity)
- Hordeum vulgare (Barley): ADH1 (P05336; by similarity); ADH2 (P10847; by similarity); ADH3 (P10848; by similarity)
- Kluyveromyces lactis (strain ATCC 8585 / CBS 2359 / DSM 70799 / NBRC 1267 / NRRL Y-1140 / WM37) (Yeast) (Candida sphaerica): ADH1 (P20369); ADH2 (P49383); ADH3 (P49384); ADH4 (P49385)
- Kluyveromyces marxianus (Yeast) (Candida kefyr): ADH1 (Q07288); ADH2 (Q9P4C2)
- Komagataella pastoris (Yeast) (Pichia pastoris): FLD1 (O74685; by similarity)
- Malus domestica (Apple) (Pyrus malus): ADH (P48977; by similarity)
- Mesocricetus auratus (Golden hamster): ADH1 (P86885; by similarity)
- Methylobacter marinus: fdh (P47734; by similarity)
- Mus musculus (Mouse): Adh1 (P00329); Adh5 (P28474; by similarity)
- Mycobacterium bovis (strain ATCC BAA-935 / AF2122/97): adhB (Q7U1B9)
- Mycobacterium tuberculosis (strain ATCC 25618 / H37Rv): Rv1895 (O07737); adhD (P9WQB9); adhA (P9WQC1); adh (P9WQC3); adhB (P9WQC7)
- Mycobacterium tuberculosis (strain CDC 1551 / Oshkosh): adhD (P9WQB8); adhA (P9WQC0); adh (P9WQC2); adhB (P9WQC6)
- Myxine glutinosa (Atlantic hagfish): (P80360; by similarity)
- Naja naja (Indian cobra): (P80512)
- Neurospora crassa (strain ATCC 24698 / 74-OR23-1A / CBS 708.71 / DSM 1257 / FGSC 987): adh-1 (Q9P6C8)
- Octopus vulgaris (Common octopus): OCTVUL_1B012658 (P81431; by similarity)
- Oryctolagus cuniculus (Rabbit): ADH5 (O19053; by similarity); ADH2-1 (O46649); ADH2-2 (O46650); ADH1 (Q03505)
- Oryza sativa subsp. indica (Rice): ADHIII (A2XAZ3; by similarity); ADH2 (Q4R1E8; by similarity); ADH1 (Q75ZX4; by similarity)
- Oryza sativa subsp. japonica (Rice): Os02g0815500 (Q0DWH1; by similarity); ADH2 (Q0ITW7; by similarity); ADH1 (Q2R8Z5; by similarity)
- Pan troglodytes (Chimpanzee): ADH1B (Q5R1W2; physiological direction left-to-right; by similarity)
- Papio hamadryas (Hamadryas baboon): ADH1C (O97959; physiological direction left-to-right; by similarity); ADH1B (P14139; physiological direction left-to-right; by similarity)
- Paracoccus denitrificans: flhA (P45382; by similarity)
- Pelophylax perezi (Perez's frog) (Rana perezi): (P22797)
- Peromyscus maniculatus (North American deer mouse): ADH1 (P41680); ADH6 (P41681; by similarity)
- Photobacterium damsela subsp. piscicida (Pasteurella piscicida): frmA (P39450; by similarity)
- Pongo abelii (Sumatran orangutan) (Pongo pygmaeus abelii): ADH6 (Q5R7Z8; by similarity); ADH1A (Q5RBP7; physiological direction left-to-right; by similarity)
- Pseudomonas sp: terPD (P33010)
- Rattus norvegicus (Rat): Adh1 (P06757); Adh5 (P12711; by similarity); Adh6 (Q5XI95; by similarity)
- Rhizobium meliloti (strain 1021) (Ensifer meliloti) (Sinorhizobium meliloti): adhA (O31186)
- Saara hardwickii (Indian spiny-tailed lizard) (Uromastyx hardwickii): (P25405); (P25406); (P80467; by similarity)
- Saccharolobus solfataricus (strain ATCC 35092 / DSM 1617 / JCM 11322 / P2) (Sulfolobus solfataricus): adh (P39462)
- Saccharomyces cerevisiae (strain YJM789) (Baker's yeast): ADH4 (A6ZTT5)
- Saccharomyces pastorianus (Lager yeast) (Saccharomyces cerevisiae x Saccharomyces eubayanus): ADH5 (Q6XQ67)
- Scaptomyza albovittata (Fruit fly): Adh (P25988; by sequence model)
- Scaptomyza crassifemur (Fruit fly) (Drosophila crassifemur): Adh (Q00670; by sequence model)
- Scheffersomyces stipitis (strain ATCC 58785 / CBS 6054 / NBRC 10063 / NRRL Y-11545) (Yeast) (Pichia stipitis): ADH1 (O00097); ADH2 (O13309)
- Schizosaccharomyces pombe (strain 972 / ATCC 24843) (Fission yeast): SPCC13B11.04c (O74540; by similarity); adh1 (P00332; curator inference; PMID:6294096); SPBC1539.07c (P78870; by similarity); adh4 (Q09669; physiological direction left-to-right; curator inference; PMID:15040954, PMID:16999687)
- Scyliorhinus canicula (Small-spotted catshark) (Squalus canicula): (P86884; by similarity)
- Shigella sonnei (strain Ss046): frmA (Q3Z550; by similarity)
- Solanum lycopersicum (Tomato) (Lycopersicon esculentum): ADH2 (P28032; by similarity)
- Sparus aurata (Gilthead sea bream): (P79896; by similarity)
- Staphylococcus aureus (strain COL): adh (Q5HI63)
- Staphylococcus aureus (strain MRSA252): adh (Q6GJ63)
- Staphylococcus aureus (strain MSSA476): adh (Q6GBM4)
- Staphylococcus aureus (strain MW2): adh (Q8NXU1)
- Staphylococcus aureus (strain Mu50 / ATCC 700699): adh (Q99W07)
- Staphylococcus aureus (strain N315): adh (Q7A742)
- Staphylococcus aureus (strain NCTC 8325 / PS 47): adh (Q2G0G1)
- Staphylococcus aureus (strain USA300): adh (Q2FJ31)
- Staphylococcus aureus (strain bovine RF122 / ET3-1): adh (Q2YSX0)
- Staphylococcus epidermidis (strain ATCC 12228 / FDA PCI 1200): adh (Q8CQ56)
- Staphylococcus epidermidis (strain ATCC 35984 / DSM 28319 / BCRC 17069 / CCUG 31568 / BM 3577 / RP62A): adh (Q5HRD6)
- Struthio camelus (Common ostrich): ADH1 (P80338)
- Sulfolobus acidocaldarius (strain ATCC 33909 / DSM 639 / JCM 8929 / NBRC 15157 / NCIMB 11770): adh (Q4J781)
- Sulfolobus sp. (strain RC3): adh (P50381)
- Sulfurisphaera tokodaii (strain DSM 16993 / JCM 10545 / NBRC 100140 / 7) (Sulfolobus tokodaii): adh (Q96XE0)
- Synechocystis sp. (strain ATCC 27184 / PCC 6803 / Kazusa): frmA (P73138; by similarity)
- Trifolium repens (Creeping white clover): ADH1 (P13603; by similarity)
- Zaprionus tuberculatus (Vinegar fly): Adh (P51552; by sequence model)
- Zea luxurians (Guatemalan teosinte) (Euchlaena luxurians): ADH1 (Q07264; by similarity)
- Zea mays (Maize): ADH1 (P00333; by similarity); ADH2 (P04707; by similarity); FDH (P93629; by similarity)
- Zymomonas mobilis subsp. mobilis (strain ATCC 10988 / DSM 424 / LMG 404 / NCIMB 8938 / NRRL B-806 / ZM1): adhB (F8DVL8)
- Zymomonas mobilis subsp. mobilis (strain ATCC 31821 / ZM4 / CP4): adhB (P0DJA2); adhA (P20368)

Literature: PMID:7980441, PMID:3377754, PMID:7935603, PMID:13605979, PMID:2144274, PMID:320001, PMID:6526822, PMID:23707506, PMID:6378632

Enzyme classification: EC 1.1.1.1, alcohol dehydrogenase
Gene Ontology function: GO:0004022 alcohol dehydrogenase (NAD+) activity
Cross-references: KEGG R00624; MetaCyc RXN-12448
Rhea entry RHEA:10740.
